Organism: Rattus norvegicus
Source: PhosphoSitePlus kinase-substrate dataset
Notation: residue and position, then seven residues on each side, with modifiable residues in lower case

Substrates (2):
- Gja1 (gap junction protein, alpha 1): S255 HATTGPLsPskDCGs (in vivo and in vitro, human kinase)
- Neurog1 (neurogenin 1): S179 PCLPGPPsPASDTES (in vivo and in vitro, human kinase); S208 SPLSDPSsPSASEDF (in vivo and in vitro, human kinase)

Kinase: Mapk7 (mitogen-activated protein kinase 7)
